MNXR116510: (6-4)DNA photolyase

Reaction: two adjacent pyrimidine nucleosides in DNA = hnu + a (6-4) photoproduct (in DNA)
Not balanced or not checked.
Compounds:
- two adjacent pyrimidine nucleosides in DNA (MNXM11419; metacycM:DNA-Adjacent-Pyrimidines)
- hnu (MNXM517; chebi:30212)
- a (6-4) photoproduct (in DNA) (MNXM9431; metacycM:CPD-11657), C18H24N4O18P3, charge -3, SMILES O=C1N=C2CCN1[C@H]1C[C@H](OP(=O)(O)O)[C@@H](COP(=O)(O)O[C@H]3C[C@@H](O[C@@H]3COP(=O)([O-])[O-])N3C(=O)N=C([O-])[C@H](O)[C@H]23)O1
EC numbers: 4.1.99.13 ((6-4)DNA photolyase)

The same reaction in each source database:
- MetaCyc RXN-10771: a (6-4) photoproduct (in DNA) + hν => two adjacent pyrimidine nucleosides in DNA
